Chloroplastice 5-Aminoimidazole Ribonucleotide (cpd29971) in ModelSEED biochemistry

Synonyms: 5-Aminoimidazole Ribonucleotide

Formed in:
- ATP + 5'-Phosphoribosylformylglycinamidine <=> ADP + Phosphate + Chloroplastice 5-Aminoimidazole Ribonucleotide (rxn34056, EC 6.3.3.1)
Consumed in:
- H2O + ATP + CO2 + Chloroplastice 5-Aminoimidazole Ribonucleotide <=> ADP + Phosphate + 5'-Phosphoribosyl-4-carboxy-5-aminoimidazole (rxn34057)